Kinetic measurements of one enzymatic reaction
Escherichia coli: fructose-bisphosphatase (EC 3.1.3.11), glpX (P0A9C9). Source: Purification and characterization of glpX-encoded fructose 1, 6-bisphosphatase, a new enzyme of the glycerol 3-phosphate regulon of Escherichia coli (PMID 10986273).
  - forward direction; cofactor Mn2+; recombinant; pH 7.7, 22 °C; Km(Fructose 1-phosphate) 0.001 M, Vmax 2.333e-05 mol s^-1 g^-1, concentration(Mn2+) 0.001 M, concentration(unknown compound) 0.004 mg/ml
Lactococcus lactis subsp. lactis: sugar-phosphatase (EC 3.1.3.23). Source: Purification and characterization of a small membrane-associated sugar phosphate phosphatase that is allosterically activated by HPr(Ser(P)) of the phosphotransferase system in Lactococcus lactis (PMID 7622485).
  - forward direction
  - forward direction; activated by HPr S46A
  - forward direction; activated by HPr S46D

Reaction: H2O + Fructose 1-phosphate <-> Phosphate + Fructose (SABIO-RK)
MetaNetX Reaction: MNXR150328